Relations of Homo sapiens FHAD1-AS1 in Comparative Toxicogenomics Database, through Pathway Commons
This database curates links between chemicals and genes. Its gene-to-gene pairs are inferred by rule, often only because both genes are linked to the same chemical, so the cited papers may not show a direct effect.

FHAD1-AS1 controls expression of FHAD1 [PMID 33656867].
FHAD1-AS1 is affected by hydroxyl [PMID 33656867]; ozone [PMID 33656867].